Bmp1-L-proline (cpd36616) in ModelSEED biochemistry

formula C19H34N4O9PR2S, charge 1; SMILES *[NH2+][C@@H](COP(=O)([O-])OCC(C)(C)[C@@H](O)C(=O)NCCC(=O)NCCSC(=O)[C@@H]1CCC[NH2+]1)C(*)=O

Synonyms: an L-prolyl-[Bmp1 prolyl-carrier protein]

MetaCyc Bmp1-L-proline

Formed in:
- ATP + L-Proline + ACP <=> PPi + AMP + Bmp1-L-proline (rxn44859)
Consumed in:
- 2 ETF-Oxidized + Bmp1-L-proline <=> H+ + 2 ETF-Reduced + Bmp1-pyrrole-2-carboxylate (rxn41746, EC 1.3.8.14)